CEP152: pathway-derived functional interactions
Reactome functional interaction network. Organism: Homo sapiens.

- CEP152 acts on [catalysis] RAB8A.
- CEP152 is acted on by [activation] SEPTIN2.
- CEP152 is acted on by [catalysis, same complex, shared input] PLK1.
- CEP152 is acted on by [expression control] E2F4.
- CEP152 is functionally linked, without direction, to [same complex, shared input] AHI1, AJUBA, B9D1, B9D2, BORA, C2CD3, CC2D2A, CEP164, CEP83, CEP89, FBF1, HMMR, MARK4, MKS1, MZT1, MZT2A, MZT2B, NEDD1, NME7, NPHP1, NPHP4, NUMA1, RAB11A, RAB3IP, RPGRIP1L, SCLT1, TCTN1, TCTN2, TCTN3, TMEM216, TMEM67, TPX2, TTBK2, TUBG1, TUBG2, TUBGCP2, TUBGCP3, TUBGCP4, TUBGCP5, TUBGCP6.
- CEP152 is functionally linked, without direction, to [same complex] ACTR1A, AKAP9, ALMS1, AURKA, CCP110, CDK1, CDK5RAP2, CEP131, CEP135, CEP162, CEP192, CEP250, CEP290, CEP41, CEP43, CEP57, CEP63, CEP70, CEP72, CEP76, CEP78, CEP97, CETN2, CKAP5, CLASP1, CNTRL, CPAP, CSNK1D, CSNK1E, DCTN1, DCTN2, DCTN3, DYNC1H1, DYNC1I2, DYNLL1, HAUS1, HAUS2, HAUS3, HAUS4, HAUS5, HAUS6, HAUS7, HAUS8, HSP90AA1, IQCB1, KIF24, MAPRE1, NDE1, NEK2, NINL, ODF2, OFD1, PAFAH1B1, PCM1, PCNT, PLK4, PPP2R1A, PRKACA, PRKAR2B, SDCCAG8, SFI1, SSNA1, TUBA1A, TUBA4A, TUBB, TUBB4A, TUBB4B, YWHAE, YWHAG.